Reaction: NADH (MNXM10) + (2S)-2-methylbutanoyl-CoA (MNXM1364163) + CO2 (MNXM13) = (S)-3-methyl-2-oxopentanoate (MNXM1363845) + CoA (MNXM727276) + NAD(+) (MNXM8)
Mass and charge balanced.

The same reaction in each source database:
- KEGG: (S)-3-Methyl-2-oxopentanoic acid + CoA + NAD+ <=> (S)-2-Methylbutanoyl-CoA + CO2 + NADH + H+
- MetaCyc: (3S)-3-methyl-2-oxopentanoate + NAD+ + coenzyme A <=> (2S)-2-methylbutanoyl-CoA + NADH + CO2
- Rhea: (S)-3-methyl-2-oxopentanoate + NAD(+) + CoA = (2S)-2-methylbutanoyl-CoA + CO2 + NADH
- ModelSEED: NAD + CoA + 3MOP = NADH + CO2 + 2-Methylbutyryl-CoA
- ModelSEED: NAD + CoA + 3MOP = NADH + CO2 + (S)-2-Methylbutanoyl-CoA
- VMH: Nicotinamide adenine dinucleotide + Coenzyme A + 3-methyl-2-oxopentanoate => Nicotinamide adenine dinucleotide - reduced + Carbon dioxide + 2-methylbutanoyl-CoA(4-)

Names: (S)-3-methyl-2-oxopentanoate:NAD+ 2-oxidoreductase (CoA-methylbutanoylating); (S)-3-methyl-2-oxopentanoate dehydrogenase (acylating); (CoA-methylbutanoylating); (S)-3-methyl-2-oxopentanoate:NAD+ 2-oxidoreductase; 2-oxoisovalerate dehydrogenase (acylating 3-methyl-2-oxopentanoate); 2-oxoisovalerate dehydrogenase (acylating- 3-methyl-2-oxopentanoate); 3MOP_CoA_Ligase; R03171; 2KETO-3METHYLVALERATE-RXN.c; 2KETO-3METHYLVALERATE-RXN.m; 2KETO-3METHYLVALERATE-RXN.r; branched-chain alpha-keto acid dehydrogenase system
EC numbers: 1.2.1.-; 1.2.1.25 (branched-chain alpha-keto acid dehydrogenase system)
Source identifiers: KEGG R03171, MetaCyc 2KETO-3METHYLVALERATE-RXN, Rhea 30907, ModelSEED rxn02269, ModelSEED rxn17744, ModelSEED rxn27533, ModelSEED rxn37658, ModelSEED rxn39381, VMH OIVD3, VMH OIVD3m
MetaNetX MNXR198502
